MNXR129815: thioredoxin-disulfide reductase (NADPH)

Reaction: Reduced methyl methanethiolsulfonate (MNXM168994) + NADP(+) (MNXM5) = S-methyl methanethiosulfonate (MNXM61896) + NADPH (MNXM738702)
Not balanced or not checked.
EC numbers: 1.8.1.9 (thioredoxin-disulfide reductase (NADPH))

The same reaction in each source database:
- SABIO-RK 10541: H+ + NADPH + Methyl methanethiolsulfonate = NADP+ + Reduced methyl methanethiolsulfonate
